Organism: Homo sapiens
Type: enzyme
Location: Peripheral membrane protein; Mitochondrion inner membrane; Matrix side
General function: Involved in NADH dehydrogenase (ubiquinone) activity
Specific function: Accessory subunit of the mitochondrial membrane respiratory chain NADH dehydrogenase (Complex I), that is believed to be not involved in catalysis. Complex I functions in the transfer of electrons from NADH to the respiratory chain. The immediate electron acceptor for the enzyme is believed to be ubiquinone
Domains: Complex1_LYR (PF05347)

Associated metabolites
NADH; Sulfide; Fe2+; NAD; FAD; QH2; Ubiquinone-1; Ubiquinone-2

References
PMID 14702039, PMID 15489334, PMID 10591208, PMID 15461802, PMID 12611891, PMID 9425316

Protein: NADH dehydrogenase [ubiquinone] 1 alpha subcomplex subunit 6 (gene NDUFA6, UniProt P56556, HMDBP00145, locus 22q13.2); also called CI-B14, Complex I-B14, LYR motif-containing protein 6, NADH-ubiquinone oxidoreductase B14 subunit